Automatic matches of the figure's words to Homo sapiens gene names (unchecked): CLTA, GUCY2D, PTPRC, GPBAR1, CASP6, BID

Caption: A mechanism underlying an anti-tumor effect of lithocholic acid (LCA) in cultured human neuroblastoma cells. LCA is the most potent natural agonist of TGR5, a plasma membrane-bound G protein-coupled receptor. LCA binding to TGR5 on the cell surface compromises viability and/or proliferation of human neuroblastoma cells by triggering three different pathways. The first pathway is initiated when LCA-stimulated TGR5 activates the cAMP/PKA signaling cascade. The ensuing specific changes in mitochondrial redox processes and morphology cause an activation of mitochondrial outer membrane permeabilization (MOMP), thus triggering the intrinsic (mitochondrial) pathway of apoptotic death. The second pathway leads to activation of the initiator caspase-8. Activated caspase-8 cleaves and stimulates both the executioner caspase-3 and BID (BH3-interacting domain death agonist), thus eliciting both the extrinsic (death receptor) and intrinsic (mitochondrial) pathways of apoptotic death, respectively. The third pathway operates via an inhibition of the inflammatory caspase-1, thus slowing down the processing and secretion of the cytokines interleukin-1β and interleukin-18 and, ultimately, attenuating the growth and proliferation of neighboring neuroblastoma cells. See the text for additional details. Abbreviations: Csp-1, -3, -6, -8 and -9, caspases-1, -3, -6, -8 and -9.
Paper: Mechanisms Underlying the Anti-Aging and Anti-Tumor Effects of Lithocholic Bile Acid. Anthony Arlia-Ciommo, et al. Int J Mol Sci. 2014 Sep;15(9):16522-16543. PMC4200844, F3
Pathway figure: A mechanism underlying an anti-tumor effect of lithocholic acid (LCA) in cultured human neuroblastoma cells
